RHEA:51812: tetradecanoate(out) + ATP(in) + CoA(in) + H(+)(out) = tetradecanoyl-CoA(in) + AMP(in) + diphosphate(in) + H(+)(in)

Participants:
- tetradecanoate (outside): CHEBI:30807; formula C14H27O2, charge -1; SMILES CCCCCCCCCCCCCC(=O)[O-]
- ATP [ATP(4−)] (inside): CHEBI:30616; formula C10H12N5O13P3, charge -4; SMILES Nc1ncnc2c1ncn2[C@@H]1O[C@H](COP(=O)([O-])OP(=O)([O-])OP(=O)([O-])[O-])[C@@H](O)[C@H]1O
- CoA [coenzyme A(4−)] (inside): CHEBI:57287; formula C21H32N7O16P3S, charge -4; SMILES CC(C)(COP(=O)([O-])OP(=O)([O-])OC[C@H]1O[C@@H](n2cnc3c(N)ncnc32)[C@H](O)[C@@H]1OP(=O)([O-])[O-])[C@@H](O)C(=O)NCCC(=O)NCCS
- H(+) [hydron] (outside): CHEBI:15378; formula H, charge 1; SMILES [H+]
- tetradecanoyl-CoA [myristoyl-CoA(4−)] (inside): CHEBI:57385; formula C35H58N7O17P3S, charge -4; SMILES CCCCCCCCCCCCCC(=O)SCCNC(=O)CCNC(=O)[C@H](O)C(C)(C)COP(=O)([O-])OP(=O)([O-])OC[C@H]1O[C@@H](n2cnc3c(N)ncnc32)[C@H](O)[C@@H]1OP(=O)([O-])[O-]
- AMP [adenosine 5'-monophosphate(2−)] (inside): CHEBI:456215; formula C10H12N5O7P, charge -2; SMILES Nc1ncnc2c1ncn2[C@@H]1O[C@H](COP(=O)([O-])[O-])[C@@H](O)[C@H]1O
- diphosphate [diphosphate(3−)] (inside): CHEBI:33019; formula HO7P2, charge -3; SMILES O=P([O-])([O-])OP(=O)([O-])O
- H(+) [hydron] (inside): CHEBI:15378; formula H, charge 1; SMILES [H+]
Reaction SMILES (left to right): CCCCCCCCCCCCCC(=O)[O-].NC1=NC=NC2=C1N=CN2[C@@H]1O[C@H](COP(=O)([O-])OP(=O)([O-])OP(=O)([O-])[O-])[C@@H](O)[C@H]1O.CC(C)(COP(=O)([O-])OP(=O)([O-])OC[C@H]1O[C@@H](N2C=NC3=C2N=CN=C3N)[C@H](O)[C@@H]1OP(=O)([O-])[O-])[C@@H](O)C(=O)NCCC(=O)NCCS.[H+]>>CCCCCCCCCCCCCC(=O)SCCNC(=O)CCNC(=O)[C@H](O)C(C)(C)COP(=O)([O-])OP(=O)([O-])OC[C@H]1O[C@@H](N2C=NC3=C2N=CN=C3N)[C@H](O)[C@@H]1OP(=O)([O-])[O-].NC1=NC=NC2=C1N=CN2[C@@H]1O[C@H](COP(=O)([O-])[O-])[C@@H](O)[C@H]1O.O=P([O-])([O-])OP(=O)([O-])O.[H+]
Status: approved, transport across a membrane, chemically balanced.
Specific form of: a fatty acid(out) + ATP(in) + CoA(in) + H(+)(out) = a fatty acyl-CoA(in) + AMP(in) + diphosphate(in) + H(+)(in) (RHEA:51580)
